Compound: sec-o-Glucosylhamaudol
KEGG compound C17484

## Properties
  Formula: C21H26O10
  Exact mass: 438.1526
  Mol weight: 438.42

## Classification
  Lipids > PK  Polyketides > PK13 Aromatic polyketides > PK1311 Benzopyranoids

## Cross-references
  PubChem: 96023831
  KNApSAcK: C00031338
  NIKKAJI: J607.208I
